dense core granule exocytosis (rat)
GO-CAM causal activity model. Organism: Rattus norvegicus, Homo sapiens.
Gene products: Cadps, SNAP25, Snap25, Stx1a, Stxbp1, Unc13a, Vamp2

Activities:
1. protein binding, enabled by Cadps [physical interaction: PMID 30893606]
   input: Unc13a [PMID 30893606]
   part of: neuronal dense core vesicle exocytosis [PMID 30893606]
   directly negatively regulates (-) step 2 (Unc13a protein-containing complex binding) [physical interaction: PMID 30893606]

2. protein-containing complex binding, enabled by Unc13a [direct assay: PMID 30893606]
   input: Stx1a [PMID 30893606]
   part of: positive regulation of SNARE complex assembly [PMID 30893606]
   provides input for step 3 (Snap25 protein-containing complex binding) [direct assay: PMID 30893606]

3. protein-containing complex binding, enabled by Snap25 [physical interaction: PMID 30893606]

4. syntaxin-1 binding, enabled by Stxbp1 [physical interaction: pmid:19255244]
   input: Stx1a [pmid:19255244]
   occurs in: plasma membrane [PMID 12093152]
   part of: negative regulation of SNARE complex assembly [pmid:19255244]

5. SNARE binding, enabled by Stxbp1 [direct assay: pmid:19255244]
   input: Stx1a [PMID 30893606]
   part of: SNARE complex assembly [PMID 30893606]
   directly negatively regulates (-) step 6 (Stx1a SNARE binding) [direct assay: pmid:19255244]

6. SNARE binding, enabled by Stx1a [direct assay: PMID 30893606]
   input: SNAP25 [PMID 30893606]

7. syntaxin-1 binding, enabled by Stxbp1 [physical interaction: pmid:26030875]
   part of: negative regulation of SNARE complex assembly [pmid:26030875]
   provides input for step 8 (Unc13a protein-containing complex binding) [physical interaction: pmid:26030875]

8. protein-containing complex binding, enabled by Unc13a [physical interaction: pmid:26030875]
   input: Stx1a [pmid:26030875]
   part of: positive regulation of SNARE complex assembly [pmid:26030875]

9. protein carrier activity, enabled by Stx1a [direct assay: PMID 12093152]
   input: Stxbp1 [PMID 12093152]
   directly negatively regulates (-) step 10 (Vamp2 syntaxin-1 binding) [direct assay: PMID 12093152]

10. syntaxin-1 binding, enabled by Vamp2 [physical interaction: PMID 12093152]
   part of: positive regulation of SNARE complex assembly [PMID 12093152]

11. SNARE binding, enabled by Snap25 [physical interaction: pmid:26030875]
Other statements:
- SNAP receptor activity (part of membrane fusion) [physical interaction: PMID 22810233]